Target: TMEM168
Organism: Homo sapiens
Identifier: Q9H0V1
Protein name: Transmembrane protein 168

Regulation collected from pathway and interaction resources:
- FOXP3 (Forkhead box protein P3) regulates transcription of TMEM168 [HTRIdb; PMID 20554955]

Intercellular roles and location: intracellular, transmembrane